Relations of Homo sapiens NUP43 in Comparative Toxicogenomics Database, through Pathway Commons
This database curates links between chemicals and genes. Its gene-to-gene pairs are inferred by rule, often only because both genes are linked to the same chemical, so the cited papers may not show a direct effect.

NUP43 has its expression controlled by INS [PMID 28628672].
NUP43 is affected by 17beta-estradiol [PMID 22574217]; 2-methylcholine [PMID 21179406]; 3-isobutyl-1-methyl-7H-xanthine [PMID 28628672]; Lactic Acid [PMID 30851411]; all-trans-retinoic acid [PMID 33167477]; benzo[a]pyrene [PMID 27901495]; bisphenol A [PMID 28628672, 31601247]; dexamethasone [PMID 28628672]; doxorubicin [PMID 29803840]; indometacin [PMID 28628672]; ivermectin [PMID 32959892]; leflunomide [PMID 28988120]; methylmercury chloride [PMID 28001369]; nickel atom [PMID 23195993]; nickel dichloride [PMID 17312168]; ozone [PMID 35430440]; valproic acid [PMID 29154799].